CHORDC1 (Homo sapiens): relations recorded in Comparative Toxicogenomics Database
This database curates links between chemicals and genes. Its gene-to-gene pairs are inferred by rule, often only because both genes are linked to the same chemical, so the cited papers may not show a direct effect.

CHORDC1 has its expression controlled by FGF2 [PMID 37664457]; NOG [PMID 27188386]; PIK3CA [PMID 20453058].
CHORDC1 has its state changed by ABCC1 [PMID 12018890, 23052202, 26598702]; AQP7 [PMID 11972053, 32406909]; AQP9 [PMID 11972053, 15336539, 16968895, 19100828, 19341753, 23563754 and 3 more]; AS3MT [PMID 28537708, 32406909]; CSF3 [PMID 22940758, 26598702]; CTSL [PMID 23968587, 32406909]; GSTO1 [PMID 16930657, 32406909]; OGA; PNP [PMID 12928150, 19248796, 32406909]; SLC2A1 [PMID 17064664, 26598702]; SLCO1B1 [PMID 16479312, 32406909].
CHORDC1 is affected by 17beta-estradiol [PMID 20106945]; 2-palmitoylglycerol [PMID 37199045]; ATP [PMID 23184943]; Arsenic [PMID 21291286, 32525701]; Arsenic Trioxide [PMID 26598702]; Bisphenol B [PMID 34186270]; Copper [PMID 24690739]; Gold [PMID 25523186]; Lactic Acid [PMID 30851411]; Resveratrol [PMID 23557933]; S-(1,2-dichlorovinyl)-L-cysteine [PMID 33725128]; Selenium [PMID 19244175]; Silver [PMID 26014281, 28959546]; Vitamin E [PMID 19244175]; Zinc deficiency [PMID 18593933]; acrolein [PMID 32699268]; acrylamide [PMID 32763439]; aflatoxin B1 [PMID 20106945, 27153756]; alpha-pinene [PMID 32699268]; aristolochic acid A [PMID 33212167]; arsenite(3-) [PMID 23974009, 32406909]; benzo[a]pyrene [PMID 33278487]; bisphenol A [PMID 29275510, 30816183, 37567409]; caffeine [PMID 35688186]; carbamazepine [PMID 25979313].
CHORDC1 is affected by celastrol [PMID 17010675]; cisplatin [PMID 27594783]; clozapine [PMID 34122009]; cobalt dichloride [PMID 19376846, 24386269]; copper(II) chloride [PMID 17211630]; copper(II) sulfate [PMID 19549813]; cyclosporin A [PMID 20106945, 25562108]; deoxynivalenol [PMID 31863870, 35307453]; dicrotophos [PMID 28302478]; disulfiram [PMID 24690739]; dorsomorphin [PMID 27188386]; elesclomol [PMID 18723479]; enzyme inhibitor [PMID 23301498]; gedunin [PMID 17010675]; haloperidol [PMID 34122009]; ivermectin [PMID 32959892]; leflunomide [PMID 28988120]; lithium chloride [PMID 15711924]; mercury dibromide [PMID 27188386]; methylisothiazolinone [PMID 31629900]; methylparaben [PMID 31745603]; naphthoquinone [PMID 23811387]; ozone [PMID 32699268]; p-chloromercuribenzoic acid [PMID 27188386]; paracetamol [PMID 21420995].
CHORDC1 is affected by perfluorooctanoic acid [PMID 26879310]; potassium chromate [PMID 22714537]; progesterone [PMID 18037150]; quercetin [PMID 21632981]; silicon dioxide [PMID 25351596]; sulforaphane [PMID 31838189]; sunitinib [PMID 31533062]; temozolomide [PMID 31758290]; tert-butyl hydroperoxide [PMID 15336504]; urethane [PMID 28818685]; valproic acid [PMID 29154799]; volatile organic compound [PMID 32699268].
CHORDC1 is in a complex with G3BP1; PPP5C; SUGT1.